Pathway: UDP-N-acetyl-alpha-D-glucosamine biosynthesis
Organism: Ralstonia nicotianae (strain ATCC BAA-1114 / GMI1000) (Ralstonia solanacearum)

Class: Nucleotide-sugar biosynthesis

Sub-pathway: N-acetyl-alpha-D-glucosamine 1-phosphate from alpha-D-glucosamine 6-phosphate (route II)
Step 2 of 2: Bifunctional protein GlmU, gene glmU (RSc0177), UniProt Q8Y304, EC 2.7.7.23, 2.3.1.157
  alpha-D-glucosamine 1-phosphate + acetyl-CoA = N-acetyl-alpha-D-glucosamine 1-phosphate + CoA + H(+) [RHEA:13725]
  N-acetyl-alpha-D-glucosamine 1-phosphate + UTP + H(+) = UDP-N-acetyl-alpha-D-glucosamine + diphosphate [RHEA:13509]
  Cofactors: Mg(2+)
  Location: Cytoplasm
  Evidence for the pathway: by sequence model

Sub-pathway: UDP-N-acetyl-alpha-D-glucosamine from N-acetyl-alpha-D-glucosamine 1-phosphate
Step 1 of 1: Bifunctional protein GlmU, gene glmU (RSc0177), UniProt Q8Y304, EC 2.7.7.23, 2.3.1.157
  alpha-D-glucosamine 1-phosphate + acetyl-CoA = N-acetyl-alpha-D-glucosamine 1-phosphate + CoA + H(+) [RHEA:13725]
  N-acetyl-alpha-D-glucosamine 1-phosphate + UTP + H(+) = UDP-N-acetyl-alpha-D-glucosamine + diphosphate [RHEA:13509]
  Cofactors: Mg(2+)
  Location: Cytoplasm
  Function: Catalyzes the last two sequential reactions in the de novo biosynthetic pathway for UDP-N-acetylglucosamine (UDP-GlcNAc). The C-terminal domain catalyzes the transfer of acetyl group from acetyl coenzyme A to glucosamine-1-phosphate (GlcN-1-P) to produce N-acetylglucosamine-1-phosphate (GlcNAc-1-P), which is converted into UDP-GlcNAc by the transfer of uridine 5-monophosphate (from uridine 5-triphosphate), a reaction catalyzed by the N-terminal domain.
  Evidence for the pathway: by sequence model
